AmtR regulon
Mycobacterium smegmatis str. MC2 155, RegPrecise 3

Biological process: Nitrogen metabolism
Effector: GlnK-AMP, signal transduction protein
Regulator family: TetR
Regulator locus tag: MSMEG_4300
Regulog: AmtR - Mycobacteriaceae
Regulator type: Transcription factor
Regulation mode: repressor
Size: 5 genes in 1 operons
Method: comparative genomics reconstruction; positions are relative to the first gene's start codon

Regulated operons:
Operon uctT-amt1-amt2-ucaA-ucaB
  Site: GTTATCTGTCATCTGACAGGTAAG at -60 (score 6.6)
  uctT (MSMEG_2184): Urea carboxylase-related transporter, Amino acid permease family
  amt1 (MSMEG_2185): Urea carboxylase-related aminomethyltransferase (EC 2.1.2.10)
  amt2 (MSMEG_2186): Urea carboxylase-related aminomethyltransferase (EC 2.1.2.10)
  ucaA (MSMEG_2187): Urea carboxylase (EC 6.3.4.6)
  ucaB (MSMEG_2189): Allophanate hydrolase (EC 3.5.1.54)
